Integrating Metabolomics and Transcriptomics to Unveil Atisine Biosynthesis in Aconitum gymnandrum Maxim
Integrating Metabolomics and Transcriptomics to Unveil Atisine Biosynthesis in Aconitum gymnandrum Maxim. Lingli Chen, et al. Int J Mol Sci. 2022 Nov;23(21):13463. PMC9655601, F7

The predicted biosynthetic pathway of atisine and the involved enzyme genes in A. gymnandrum, red colors represent functional qualification, blue colors were screened from transcripts, and orange colors were filtered in the module green. Abbreviations: KO: ent-kaurene oxidase, SDC: serine decarboxylase, TA: transaminase.
